Maple Syrup Urine Disease
Organism: Homo sapiens
Source: DisGeNet, disease

Members (5):
BCAT2, BCKDHA, BCKDHB, DBT, PPM1K